Reaction catalysed:
- Strict requirement for an Asp residue at position P1 and with a marked preference for His at position P2. It has a preferred cleavage sequence of Leu-Gly-His-Asp-|-Xaa

Swiss-Prot proteins (3 in 3 organisms):
- Drosophila melanogaster (Fruit fly): Dronc (Q9XYF4)
- Homo sapiens (Human): CASP9 (P55211)
- Mus musculus (Mouse): Casp9 (Q8C3Q9)

This is EC 3.4.22.62, caspase-9.
Other names: APAF-3; apoptotic protease-activating factor 3; apoptotic protease Mch-6; CASP-9; ICE-LAP6; ICE-like apoptotic protease 6
Class: Hydrolases (EC 3.-.-.-) > Acting on peptide bonds (peptidases) (EC 3.4.-.-) > Cysteine endopeptidases (EC 3.4.22.-)
Comments:
- Caspase-9 is an initiator caspase, as are caspase-2 (EC 3.4.22.55), caspase-8 (EC 3.4.22.61) and caspase-10 (EC 3.4.22.63).
- Contains a caspase-recruitment domain (CARD) in its N-terminal prodomain, which plays a role in procaspase activation.
- An alternatively spliced version of caspase-9 also exists, caspase-9S, that inhibits apoptosis, similar to the situation found with caspase-2.
- Phosphorylation of caspase-9 from some species by Akt, a serine-threonine protein kinase, inhibits caspase activity in vitro and caspase activation in vivo.
- The activity of caspase-9 is increased dramatically upon association with the apoptosome but the enzyme can be activated without proteolytic cleavage.
- Procaspase-3 is the enzyme's physiological substrate.
- Belongs to peptidase family C14.
